Curated chemical-gene interactions, Comparative Toxicogenomics Database
Organism: Danio rerio

The compound results in decreased activity of protein:
- ache, cat (PMID 26493272)

Effects on cell and tissue processes:
- the compound results in increased apoptotic process, in Embryo, Nonmammalian (PMID 26493272)
- the compound affects axial mesoderm development, in Embryo, Nonmammalian, Spinal Cord (PMID 26493272)
- the compound affects axial mesoderm development, in Embryo, Nonmammalian, Tail (PMID 26493272)
- the compound affects ear development, in Embryo, Nonmammalian (PMID 26493272)
- the compound results in decreased glutathione peroxidase activity, in Embryo, Nonmammalian (PMID 26493272)
- the compound results in decreased growth, in Embryo, Nonmammalian (PMID 26493272)
- the compound results in decreased hatching, in Embryo, Nonmammalian (PMID 26493272)
- the compound affects head development, in Embryo, Nonmammalian (PMID 26493272)
- the compound affects heart development, in Embryo, Nonmammalian (PMID 26493272)
- the compound results in increased lipid catabolic process, in Embryo, Nonmammalian (PMID 26493272)
- the compound results in increased nitric oxide biosynthetic process, in Embryo, Nonmammalian (PMID 26493272)
- the compound results in decreased P-type sodium:potassium-exchanging transporter activity, in Embryo, Nonmammalian (PMID 26493272)
- the compound results in increased reactive oxygen species biosynthetic process, in Embryo, Nonmammalian (PMID 26493272)
- the compound results in decreased regulation of heart rate, in Embryo, Nonmammalian (PMID 26493272)
- the compound results in decreased superoxide dismutase activity, in Embryo, Nonmammalian (PMID 26493272)
- the compound affects vitellogenesis, in Embryo, Nonmammalian (PMID 26493272)

Compound: cupric oxide (MeSH C030973)
